RARA (Homo sapiens): relations recorded in Comparative Toxicogenomics Database
This database curates links between chemicals and genes. Its gene-to-gene pairs are inferred by rule, often only because both genes are linked to the same chemical, so the cited papers may not show a direct effect.

RARA changes the state of IFNG [PMID 16872382]; IL10 [PMID 16872382]; IL12A [PMID 16872382]; IL12B [PMID 16872382]; IL4 [PMID 16872382]; NCOA3 [PMID 16456540]; PTK2 [PMID 25003661].
RARA controls expression of ABCC6 [PMID 17045963]; CD14 [PMID 15988048]; CYP1A1 [PMID 22177959]; CYP26A1 [PMID 16194896, 17244623]; FOXK2 [PMID 12075115]; HMOX1 [PMID 25003661]; ITGAM [PMID 24819975]; PDGFA; SLC10A1; SPI1; TGM2 [PMID 12075115]; VEGFA [PMID 17170094].
RARA has its expression controlled by BMP4 [PMID 34480604]; CYP26A1 [PMID 15703382]; EGF [PMID 34480604]; FGF2 [PMID 34480604]; FGF9 [PMID 34480604]; IFNG [PMID 16007204]; INHBA [PMID 34480604]; INS [PMID 28628672]; TGFB1.
RARA has its state changed by ABCC1 [PMID 12018890, 23052202, 26110921]; ABCG2 [PMID 12869632, 19884644]; ALDH1A1 [PMID 1318502, 12130515, 14592536, 15171703, 15578590, 16055921 and 14 more]; ALDH1A2 [PMID 1318502, 10862743, 12130515, 12547725, 14592536, 15171703 and 22 more]; ALDH1A3 [PMID 1318502, 12130515, 14592536, 15171703, 15578590, 16055921 and 19 more]; AQP9 [PMID 15336539, 16968895, 19100828, 23563754, 25953102, 26110921]; ATG5 [PMID 28130038]; CSF3 [PMID 22940758, 26110921]; CYP26A1 [PMID 1318502, 12130515, 14592536, 15171703, 15578590, 16055921 and 14 more]; CYP26B1 [PMID 1318502, 12130515, 14592536, 15171703, 15578590, 16055921 and 14 more]; HCAR2 [PMID 1318502, 12130515, 14592536, 15171703, 15578590, 16055921 and 14 more]; HCAR3 [PMID 1318502, 12130515, 14592536, 15171703, 15578590, 16055921 and 14 more]; HMOX1 [PMID 1318502, 12130515, 14592536, 15171703, 15578590, 16055921 and 14 more]; PPARG [PMID 1318502, 12130515, 14592536, 15171703, 15578590, 16055921 and 13 more]; PTGDS [PMID 1318502, 12130515, 14592536, 15171703, 15578590, 16055921 and 14 more]; PTGS1 [PMID 1318502, 12130515, 14592536, 15171703, 15578590, 16055921 and 14 more]; PTK2 [PMID 10374879]; RDH10 [PMID 1318502, 12130515, 14592536, 15171703, 15578590, 16055921 and 14 more]; SDR16C5 [PMID 1318502, 12130515, 14592536, 15171703, 15578590, 16055921 and 14 more]; SET; SLC16A1 [PMID 12130515, 19023563]; SLC2A1 [PMID 17064664, 26110921]; ZNF366 [PMID 20008677].
RARA is affected by (-)-epigallocatechin 3-gallate [PMID 12628509, 20706672]; 1-(5-Isoquinolinesulfonyl)-2-Methylpiperazine [PMID 8940178]; 17beta-estradiol [PMID 19619570, 23019147, 31614463, 31646340, 32387340]; 2,3,7,8-tetrachlorodibenzodioxine [PMID 19619570, 26290441]; 2-bromohexadecanoic acid [PMID 30076181]; 2-palmitoylglycerol [PMID 37199045]; 3-isobutyl-1-methyl-7H-xanthine [PMID 28628672]; 3-methyladenine [PMID 28130038]; 4'-epidoxorubicin [PMID 19884644]; 4,4'-diisothiocyano-trans-stilbene-2,2'-disulfonic acid [PMID 17018029]; 4,4'-sulfonyldiphenol [PMID 31601247]; 4-\{[(5,5,8,8-tetramethyl-5,6,7,8-tetrahydronaphthalen-2-yl)carbonyl]amino\}benzoic acid [PMID 16636311, 17290005, 30076181]; 4-hydroxyphenyl retinamide [PMID 15375546, 15735044]; 5-aza-2'-deoxycytidine [PMID 17417771, 19524134]; 8'-apo-beta,psi-caroten-8'-al [PMID 17034753]; 9-cis-retinoic acid [PMID 8892963, 11139446, 15375546, 16179254, 17034753, 36805303]; Alisol B [PMID 35745142]; Antimony trioxide [PMID 9834237]; Arsenic Trioxide [PMID 9834237, 15748426, 16891316, 17018029, 17217047, 19225113 and 5 more]; Bardoxolone methyl [PMID 34480604]; Bisphenol B [PMID 32387340]; CGP 52608 [PMID 28238834]; CHIR 99021 [PMID 34480604]; Copper [PMID 30911355]; Indeno[1,2,3-cd]pyrene [PMID 32251684].
RARA is affected by L-ascorbic acid 2-phosphate [PMID 34480604]; N(alpha)-methyl-L-tryptophan [PMID 31054353]; N-benzyloxycarbonyl-L-leucyl-L-leucyl-L-leucinal [PMID 20945414, 24819975]; N-methyl-4-phenylpyridinium [PMID 24810058]; Nor-9-carboxy-delta9-THC [PMID 30521419]; Osajin [PMID 20706672]; Pomiferin [PMID 20706672]; Resveratrol [PMID 20706672, 23557933]; Ro 41-5253 [PMID 17216566, 17290005, 25550158]; Silver [PMID 26014281]; XAV939 [PMID 34480604]; Zinc deficiency [PMID 16330433, 18593933, 22171008]; adefovir pivoxil [PMID 25596134]; afimoxifene [PMID 21233418]; aflatoxin B1 [PMID 30157460, 36066700]; all-trans-4-hydroxyretinoic acid [PMID 25492813]; all-trans-4-oxoretinoic acid [PMID 17034753, 25492813]; all-trans-4-oxoretinol [PMID 17034753]; all-trans-retinoic acid [PMID 8892963, 9834237, 10965999, 12130515, 12921748, 14592536 and 50 more]; all-trans-retinol [PMID 12921748, 17034753, 17225872, 30944279]; arotinoid acid [PMID 34480604]; arsenite(3-) [PMID 23974009, 31646340]; benzo[a]pyrene [PMID 20624995, 27901495]; beta-carotene [PMID 17034753]; bisphenol A [PMID 28628672, 31601247, 36572933].
RARA is affected by bisphenol F [PMID 28628672]; buprofezin [PMID 20143881]; cadmium atom [PMID 21297354, 31646340, 32484362, 35301059]; calciol [PMID 36066700]; camptothecin [PMID 30720231]; carnosic acid [PMID 11504768]; chelator [PMID 30911355]; chenodeoxycholic acid [PMID 33819548]; chloroacetaldehyde [PMID 25596134]; chlorogenic acid [PMID 20706672]; cidofovir anhydrous [PMID 25596134]; cisplatin [PMID 25596134, 27392435]; clodronic acid [PMID 25596134]; cobalt dichloride [PMID 16330433]; cortisol [PMID 34480604]; coumaphos [PMID 20143881]; curcumin [PMID 8940178]; cyclosporin A [PMID 25596134]; deguelin [PMID 33512557]; deoxycholic acid [PMID 33819548]; dexamethasone [PMID 19022236, 28628672, 34464682]; dicrotophos [PMID 28302478]; dioxygen [PMID 25596134]; dipotassium bis[mu-tartrato(4-)]diantimonate(2-) trihydrate [PMID 9834237]; doxorubicin [PMID 29803840].
RARA is affected by enilconazole [PMID 20143881]; estrogen [PMID 21233418]; ethanol [PMID 28986285]; fenofibrate [PMID 25596134]; fonofos [PMID 22847954]; formaldehyde [PMID 23649840]; fulvestrant [PMID 31601247, 31646340]; glycochenodeoxycholic acid [PMID 33819548]; glycocholic acid [PMID 33819548]; glycodeoxycholic acid [PMID 33819548]; hexachlorocyclohexane [PMID 20143881]; ibuprofen [PMID 25596134]; indometacin [PMID 28628672]; isotretinoin [PMID 9262057]; lipopolysaccharide [PMID 17216566]; melatonin [PMID 10965999, 15813899]; mitoxantrone [PMID 19884644]; ozone [PMID 35430440]; parathion [PMID 22847954]; phenethyl caffeate [PMID 16766008]; phorbol 13-acetate 12-myristate [PMID 11504768]; phosalone [PMID 20143881]; picene [PMID 32251684]; prochloraz [PMID 20143881]; propiconazole [PMID 20143881].
RARA is affected by puerarin [PMID 20416161, 20706672]; quinolines [PMID 35483669]; quinoxyfen [PMID 20143881]; retinoid; sodium arsenite [PMID 20371982, 32201329]; sunitinib [PMID 31533062]; tamibarotene [PMID 16224062]; tartrazine [PMID 33819548]; terbufos [PMID 22847954]; thiophenes [PMID 16140955]; toluene [PMID 26717081]; triphenyl phosphate [PMID 25725299]; valproic acid [PMID 28853863, 29201983]; vanadyl sulfate [PMID 16330358]; vorinostat [PMID 17417771, 27189198]; zoledronic acid [PMID 24714768, 25596134].
RARA is in a complex with BTG2; CCNH; CD1D; CREBBP [PMID 8616895]; ESR1; FOLR2; KLF5; NCOA1 [PMID 14681455, 20543827, 22642567]; NCOA2 [PMID 9430642, 14681455, 21152046, 22642567]; NCOA3; NOS2; PCNA; PDGFA; PDK4; PML; PRAME; PRMT1; RORA; RXRA [PMID 8616895, 10698945, 14681455, 21152046]; SIN3A; VDR.